SBML model, repository Nurtal/IDT_SjS_map: sjd_map_reduced (part 3 of 4)

Created by CaSQ 1.3.3

- STAT1: level 1 if sa259 = 1; otherwise 0
   inputs: HDAC3 (activates)
- IFNA_Secreted_molecules: level 1 if csa49 = 1 or csa51 = 1 or sa223 = 1 or sa1473 = 1 or sa225 = 1; otherwise 0
   inputs: TLR7/ssRNA_complex (activates), CpG_DNA/TLR9_complex (activates), IRF3 (activates), IRF5_nucleus (activates), IRF7_nucleus (activates)
   PMID 30671484
- IFNB1_Secreted_molecules: level 1 if sa225 = 1 or sa1474 = 1 or sa1473 = 1; otherwise 0
   inputs: IRF7_nucleus (activates), IRF1_nucleus (activates), IRF5_nucleus (activates)
- PI3K: level 1 if (csa2 = 1 or csa52 = 1 or csa100 = 1 or sa1321 = 1 or csa57 = 1) and sa1154 = 0; otherwise 0
   inputs: IFNA/IFNAR_complex (activates), TLR3/dsRNA/PolyIC_complex (activates), CX3CL1/CX3CR1_complex (activates), PTK2 (activates), PTPN6 (inhibits), IFNB/IFNAR_complex (activates)
   PMID 34149728
- JAK3_phosphorylated: level 1 if (csa58 = 1 or csa103 = 1 or csa169 = 1 or csa193 = 1) and sa757 = 0 and sa1259 = 0 and sa383 = 0 and sa1258 = 0; otherwise 0
   inputs: IL7/IL7R_complex (activates), IL2/IL2R_complex (activates), PTK2B (inhibits), SOCS2 (inhibits), SOCS1 (inhibits), SOCS3 (inhibits), IL21/IL21R_complex (activates), IL15R_complex (activates)
   PMID 34224936
   https://reactome.org/content/detail/R-HSA-1266695
- STAT5A/B_phosphorylated: level 1 if sa291 = 1; otherwise 0
   inputs: JAK3_phosphorylated (activates)
   https://reactome.org/content/detail/R-HSA-1266695
- T_Cell_Activation/Differentiation_phenotype: level 1 if sa303 = 1 or sa1180 = 1 or sa1725 = 1 or sa1179 = 1 or sa1509 = 1 or sa1510 = 1 or sa1511 = 1 or sa1603 = 1 or sa1200 = 1 or sa203 = 1 or sa1145 = 1; otherwise 0
   inputs: TOX (activates), CD40_rna (activates), CD80,86 (activates), ICAM1_rna (activates), IL2 (activates), IL4 (activates), IL5 (activates), IL1B (activates), IL12 (activates), IL15 (activates), IL21 (activates)
- TOX: level 1 if sa417 = 1; otherwise 0
   inputs: STAT1 homodimer_phosphorylated (activates)
- STAT4_phosphorylated: level 1 if sa54 = 1; otherwise 0
   inputs: JAK2_phosphorylated (activates)
- SYK_phosphorylated: level 1 if (sa335 = 1 or csa158 = 1 or csa159 = 1 or csa140 = 1) and sa1154 = 0 and csa180 = 0; otherwise 0
   inputs: LYN_phosphorylated (activates), Ag/IgG/FCGR1A_complex (activates), Ag/IgG/FCGR2A_complex (activates), Ag/IgG/FCGR3A_complex (activates), PTPN6 (inhibits), MHC1/B2M/LILR_complex (inhibits)
   https://reactome.org/content/detail/R-HSA-983705 https://reactome.org/content/detail/R-HSA-983695 https://reactome.org/content/detail/R-HSA-2029481 https://reactome.org/content/detail/R-HSA-2029485
- LYN_phosphorylated: level 1 if (csa65 = 1 or csa162 = 1) and csa138 = 0; otherwise 0
   inputs: BCR_complex (activates), sialic_acid/CD22_complex (inhibits), Allergen/IgE/FCERI_complex (activates)
   https://reactome.org/content/detail/R-HSA-983705 https://reactome.org/content/detail/R-HSA-983695 https://reactome.org/content/detail/R-HSA-2730905 https://reactome.org/content/detail/R-HSA-2871837
- PI(3,4,5)P3_simple_molecule: level 1 if (sa1235 = 1 or sa778 = 1 or sa269 = 1) and sa336 = 1 and sa779 = 0; otherwise 0
   inputs: PI(4,5)P2_simple_molecule (activates), PLCG (activates), PLCB (activates), PI3K (activates), PTEN (inhibits)
   PMID 34149728
   https://reactome.org/content/detail/R-HSA-983705 https://reactome.org/content/detail/R-HSA-983695 https://reactome.org/content/detail/R-HSA-2029485 https://reactome.org/content/detail/R-HSA-2871809
- BTK_phosphorylated: level 1 if sa1318 = 1 and sa1154 = 0; otherwise 0
   inputs: BLNK_phosphorylated (activates), PTPN6 (inhibits)
   https://reactome.org/content/detail/R-HSA-983705 https://reactome.org/content/detail/R-HSA-983695
- DAG_simple_molecule: level 1 if (sa1235 = 1 or sa778 = 1 or sa269 = 1) and sa336 = 1 and sa779 = 0; otherwise 0
   inputs: PI(4,5)P2_simple_molecule (activates), PLCG (activates), PLCB (activates), PI3K (activates), PTEN (inhibits)
   PMID 34149728
   https://reactome.org/content/detail/R-HSA-983705 https://reactome.org/content/detail/R-HSA-983695 https://reactome.org/content/detail/R-HSA-2029485 https://reactome.org/content/detail/R-HSA-2871809
- ca2_ion: level 1 if csa72 = 1; otherwise 0
   inputs: PIP3/IP3R_complex (activates)
   https://reactome.org/content/detail/R-HSA-983705 https://reactome.org/content/detail/R-HSA-983695 https://reactome.org/content/detail/R-HSA-2029485 https://reactome.org/content/detail/R-HSA-2871809
- RCAN: level 1 if csa66 = 1; otherwise 0
   inputs: Calmodulin/Ca2+_complex (activates)
   https://reactome.org/content/detail/R-HSA-983705 https://reactome.org/content/detail/R-HSA-983695 https://reactome.org/content/detail/R-HSA-2871809
- B_Cell_Activation/Survival_phenotype: level 1 if sa1205 = 1 or sa1231 = 1 or sa1711 = 1 or sa1603 = 1 or sa1509 = 1 or sa1510 = 1 or sa1511 = 1 or sa835 = 1 or sa1145 = 1; otherwise 0
   inputs: TNFSF13B_Secreted_molecules (activates), NFATC1,2,3 (activates), GLUT1 (activates), IL1B (activates), IL2 (activates), IL4 (activates), IL5 (activates), IL10 (activates), IL21 (activates)
- SOCS1: level 1 if sa484 = 1; otherwise 0
   inputs: SOCS2_rna (activates)
   https://reactome.org/content/detail/R-HSA-1266695
- STAT1 homodimer_phosphorylated: level 1 if sa20 = 1; otherwise 0
   inputs: STAT1_phosphorylated (activates)
   https://reactome.org/content/detail/R-HSA-877300
- IP6K2_rna: level 1 if csa6 = 1; otherwise 0
   inputs: STAT1/STAT2/IRF9_complex_nucleus (activates)
- ISG20_rna: level 1 if csa6 = 1; otherwise 0
   inputs: STAT1/STAT2/IRF9_complex_nucleus (activates)
- ADAR_rna: level 1 if csa6 = 1; otherwise 0
   inputs: STAT1/STAT2/IRF9_complex_nucleus (activates)
- ISG15_rna: level 1 if csa6 = 1; otherwise 0
   inputs: STAT1/STAT2/IRF9_complex_nucleus (activates)
- OAS1_rna: level 1 if csa6 = 1 or sa417 = 1; otherwise 0
   inputs: STAT1/STAT2/IRF9_complex_nucleus (activates), STAT1 homodimer_phosphorylated (activates)
   https://reactome.org/content/detail/R-HSA-877300
- OAS2_rna: level 1 if csa6 = 1 or sa417 = 1; otherwise 0
   inputs: STAT1/STAT2/IRF9_complex_nucleus (activates), STAT1 homodimer_phosphorylated (activates)
   https://reactome.org/content/detail/R-HSA-877300
- OAS3_rna: level 1 if csa6 = 1 or sa417 = 1; otherwise 0
   inputs: STAT1/STAT2/IRF9_complex_nucleus (activates), STAT1 homodimer_phosphorylated (activates)
   https://reactome.org/content/detail/R-HSA-877300
- OASL_rna: level 1 if csa6 = 1 or sa417 = 1; otherwise 0
   inputs: STAT1/STAT2/IRF9_complex_nucleus (activates), STAT1 homodimer_phosphorylated (activates)
   https://reactome.org/content/detail/R-HSA-877300
- RSAD2_rna: level 1 if csa6 = 1 or csa104 = 1 or csa52 = 1 or csa49 = 1 or sa1209 = 1; otherwise 0
   inputs: STAT1/STAT2/IRF9_complex_nucleus (activates), CD40LG/CD40_complex (activates), TLR3/dsRNA/PolyIC_complex (activates), TLR7/ssRNA_complex (activates), PRMT5 (activates)
   PMID 38156384, PMID 30671484, PMID 38156384
   https://reactome.org/content/detail/R-HSA-877300
- IFI35_rna: level 1 if csa6 = 1; otherwise 0
   inputs: STAT1/STAT2/IRF9_complex_nucleus (activates)
- IFIT2_rna: level 1 if csa6 = 1; otherwise 0
   inputs: STAT1/STAT2/IRF9_complex_nucleus (activates)
- IFIT3_rna: level 1 if csa6 = 1; otherwise 0
   inputs: STAT1/STAT2/IRF9_complex_nucleus (activates)
- IFIT5_rna: level 1 if csa6 = 1; otherwise 0
   inputs: STAT1/STAT2/IRF9_complex_nucleus (activates)
- MX1_rna: level 1 if csa6 = 1; otherwise 0
   inputs: STAT1/STAT2/IRF9_complex_nucleus (activates)
- MX2_rna: level 1 if csa6 = 1; otherwise 0
   inputs: STAT1/STAT2/IRF9_complex_nucleus (activates)
- IFITM1_rna: level 1 if csa6 = 1; otherwise 0
   inputs: STAT1/STAT2/IRF9_complex_nucleus (activates)
- IFITM2_rna: level 1 if csa6 = 1; otherwise 0
   inputs: STAT1/STAT2/IRF9_complex_nucleus (activates)
- IFITM3_rna: level 1 if csa6 = 1; otherwise 0
   inputs: STAT1/STAT2/IRF9_complex_nucleus (activates)
- GBP2_rna: level 1 if csa6 = 1 or sa417 = 1; otherwise 0
   inputs: STAT1/STAT2/IRF9_complex_nucleus (activates), STAT1 homodimer_phosphorylated (activates)
- XAF1_rna: level 1 if csa6 = 1; otherwise 0
   inputs: STAT1/STAT2/IRF9_complex_nucleus (activates)
- IFI6_rna: level 1 if csa6 = 1; otherwise 0
   inputs: STAT1/STAT2/IRF9_complex_nucleus (activates)
- BST2_rna: level 1 if csa6 = 1; otherwise 0
   inputs: STAT1/STAT2/IRF9_complex_nucleus (activates)
- IFIT1_rna: level 1 if csa6 = 1; otherwise 0
   inputs: STAT1/STAT2/IRF9_complex_nucleus (activates)
- EIF2AK2_rna: level 1 if csa6 = 1; otherwise 0
   inputs: STAT1/STAT2/IRF9_complex_nucleus (activates)
- HLA-A_rna: level 1 if csa6 = 1 or sa417 = 1; otherwise 0
   inputs: STAT1/STAT2/IRF9_complex_nucleus (activates), STAT1 homodimer_phosphorylated (activates)
- HLA-B_rna: level 1 if csa6 = 1 or sa417 = 1; otherwise 0
   inputs: STAT1/STAT2/IRF9_complex_nucleus (activates), STAT1 homodimer_phosphorylated (activates)
- HLA-C_rna: level 1 if csa6 = 1 or sa417 = 1; otherwise 0
   inputs: STAT1/STAT2/IRF9_complex_nucleus (activates), STAT1 homodimer_phosphorylated (activates)
- HLA-G_rna: level 1 if csa6 = 1 or sa417 = 1; otherwise 0
   inputs: STAT1/STAT2/IRF9_complex_nucleus (activates), STAT1 homodimer_phosphorylated (activates)
- HLA-H_rna: level 1 if csa6 = 1 or sa417 = 1; otherwise 0
   inputs: STAT1/STAT2/IRF9_complex_nucleus (activates), STAT1 homodimer_phosphorylated (activates)
- IP6K2: level 1 if sa419 = 1; otherwise 0
   inputs: IP6K2_rna (activates)
- ISG20: level 1 if sa420 = 1; otherwise 0
   inputs: ISG20_rna (activates)
- ADAR: level 1 if sa421 = 1; otherwise 0
   inputs: ADAR_rna (activates)
- ISG15_Cell: level 1 if sa422 = 1; otherwise 0
   inputs: ISG15_rna (activates)
- OAS1: level 1 if sa423 = 1; otherwise 0
   inputs: OAS1_rna (activates)
   https://reactome.org/content/detail/R-HSA-877300
- OAS2: level 1 if sa424 = 1; otherwise 0
   inputs: OAS2_rna (activates)
   https://reactome.org/content/detail/R-HSA-877300
- OAS3: level 1 if sa425 = 1; otherwise 0
   inputs: OAS3_rna (activates)
   https://reactome.org/content/detail/R-HSA-877300
- OASL: level 1 if sa426 = 1; otherwise 0
   inputs: OASL_rna (activates)
   https://reactome.org/content/detail/R-HSA-877300
- RSAD2: level 1 if sa427 = 1; otherwise 0
   inputs: RSAD2_rna (activates)
   https://reactome.org/content/detail/R-HSA-877300
- IFI35: level 1 if sa428 = 1; otherwise 0
   inputs: IFI35_rna (activates)
- IFIT2: level 1 if sa429 = 1; otherwise 0
   inputs: IFIT2_rna (activates)
- IFIT3: level 1 if sa430 = 1; otherwise 0
   inputs: IFIT3_rna (activates)
- IFIT5: level 1 if sa431 = 1; otherwise 0
   inputs: IFIT5_rna (activates)
- IFITM1: level 1 if sa434 = 1; otherwise 0
   inputs: IFITM1_rna (activates)
- IFITM2: level 1 if sa435 = 1; otherwise 0
   inputs: IFITM2_rna (activates)
- IFITM3: level 1 if sa436 = 1; otherwise 0
   inputs: IFITM3_rna (activates)
- IFI6: level 1 if sa439 = 1; otherwise 0
   inputs: IFI6_rna (activates)
- IFIT1: level 1 if sa441 = 1; otherwise 0
   inputs: IFIT1_rna (activates)
- EIF2AK2: level 1 if sa442 = 1; otherwise 0
   inputs: EIF2AK2_rna (activates)
- STAT5 homodimer_phosphorylated: level 1 if sa297 = 1; otherwise 0
   inputs: STAT5A/B_phosphorylated (activates)
   https://reactome.org/content/detail/R-HSA-1266695
- CISH_rna: level 1 if sa478 = 1; otherwise 0
   inputs: STAT5 homodimer_phosphorylated (activates)
   https://reactome.org/content/detail/R-HSA-1266695
- SOCS1_rna: level 1 if sa478 = 1; otherwise 0
   inputs: STAT5 homodimer_phosphorylated (activates)
   https://reactome.org/content/detail/R-HSA-1266695
- SOCS2_rna: level 1 if sa478 = 1; otherwise 0
   inputs: STAT5 homodimer_phosphorylated (activates)
   https://reactome.org/content/detail/R-HSA-1266695
- IRF1_rna: level 1 if sa417 = 1 or csa6 = 1; otherwise 0
   inputs: STAT1 homodimer_phosphorylated (activates), STAT1/STAT2/IRF9_complex_nucleus (activates)
   https://reactome.org/content/detail/R-HSA-877300
- IRF5_rna: level 1 if sa417 = 1 or csa6 = 1; otherwise 0
   inputs: STAT1 homodimer_phosphorylated (activates), STAT1/STAT2/IRF9_complex_nucleus (activates)
   https://reactome.org/content/detail/R-HSA-877300
- IRF7_rna: level 1 if sa417 = 1 or csa6 = 1; otherwise 0
   inputs: STAT1 homodimer_phosphorylated (activates), STAT1/STAT2/IRF9_complex_nucleus (activates)
   https://reactome.org/content/detail/R-HSA-877300
- IRF9_rna: level 1 if sa417 = 1 or csa6 = 1; otherwise 0
   inputs: STAT1 homodimer_phosphorylated (activates), STAT1/STAT2/IRF9_complex_nucleus (activates)
   https://reactome.org/content/detail/R-HSA-877300
- IRF1_Cell: level 1 if sa492 = 1; otherwise 0
   inputs: IRF1_rna (activates)
   https://reactome.org/content/detail/R-HSA-877300
- IRF5_Cell: level 1 if sa493 = 1; otherwise 0
   inputs: IRF5_rna (activates)
   https://reactome.org/content/detail/R-HSA-877300
- MHC_Class_1_Activation_phenotype: level 1 if sa1728 = 1 or sa1727 = 1 or sa1726 = 1 or sa1729 = 1 or sa1730 = 1 or csa84 = 1 or csa82 = 1 or csa74 = 1 or sa267 = 1 or sa268 = 1; otherwise 0
   inputs: HLA-A (activates), HLA-B (activates), HLA-C (activates), HLA-G (activates), HLA-H (activates), TLR1/TLR2/CD14_complex (activates), TLR2/TLR6/CD36_complex (activates), LPS/CD14/TL4/LY96_complex (activates), IFNA_Secreted_molecules (activates), IFNB1_Secreted_molecules (activates)
- IFI30_rna: level 1 if sa417 = 1; otherwise 0
   inputs: STAT1 homodimer_phosphorylated (activates)
   https://reactome.org/content/detail/R-HSA-877300
- IFI30: level 1 if sa502 = 1; otherwise 0
   inputs: IFI30_rna (activates)
   https://reactome.org/content/detail/R-HSA-877300
- STAT1 homodimer_empty: level 1 if sa417 = 1 and sa505 = 1; otherwise 0
   inputs: STAT1 homodimer_phosphorylated (activates), PTPN2_nucleus (activates)
   https://reactome.org/content/detail/R-HSA-877300
- PTPN2_nucleus: level 1 if sa603 = 1; otherwise 0
   inputs: PTPN2_Cell (activates)
- HLA-DRB4_rna: level 1 if sa417 = 1; otherwise 0
   inputs: STAT1 homodimer_phosphorylated (activates)
   https://reactome.org/content/detail/R-HSA-877300
- HLA-DRA_rna: level 1 if sa417 = 1; otherwise 0
   inputs: STAT1 homodimer_phosphorylated (activates)
   https://reactome.org/content/detail/R-HSA-877300
- HLA-DQA1_rna: level 1 if sa417 = 1; otherwise 0
   inputs: STAT1 homodimer_phosphorylated (activates)
   https://reactome.org/content/detail/R-HSA-877300
- HLA-DQA2_rna: level 1 if sa417 = 1; otherwise 0
   inputs: STAT1 homodimer_phosphorylated (activates)
   https://reactome.org/content/detail/R-HSA-877300
- MHC_Class_2_Activation_phenotype: level 1 if sa1732 = 1 or sa1731 = 1 or sa1733 = 1 or sa1734 = 1 or sa267 = 1 or sa1260 = 1 or sa268 = 1; otherwise 0
   inputs: HLA-DRB4 (activates), HLA-DRA (activates), HLA-DQA1 (activates), HLA-DQA2 (activates), IFNA_Secreted_molecules (activates), IFNG (activates), IFNB1_Secreted_molecules (activates)
- NCAM1_rna: level 1 if sa417 = 1; otherwise 0
   inputs: STAT1 homodimer_phosphorylated (activates)
   https://reactome.org/content/detail/R-HSA-877300
- PML_rna: level 1 if sa417 = 1; otherwise 0
   inputs: STAT1 homodimer_phosphorylated (activates)
   https://reactome.org/content/detail/R-HSA-877300
- SP100_rna: level 1 if sa417 = 1; otherwise 0
   inputs: STAT1 homodimer_phosphorylated (activates)
   https://reactome.org/content/detail/R-HSA-877300
- FCGR1A_rna: level 1 if sa417 = 1; otherwise 0
   inputs: STAT1 homodimer_phosphorylated (activates)
   https://reactome.org/content/detail/R-HSA-877300
- FCGR1BP_rna: level 1 if sa417 = 1; otherwise 0
   inputs: STAT1 homodimer_phosphorylated (activates)
   https://reactome.org/content/detail/R-HSA-877300
- MT2A_rna: level 1 if sa417 = 1; otherwise 0
   inputs: STAT1 homodimer_phosphorylated (activates)
   https://reactome.org/content/detail/R-HSA-877300
- GBP4_rna: level 1 if sa417 = 1; otherwise 0
   inputs: STAT1 homodimer_phosphorylated (activates)
   https://reactome.org/content/detail/R-HSA-877300
- GBP5_rna: level 1 if sa417 = 1; otherwise 0
   inputs: STAT1 homodimer_phosphorylated (activates)
   https://reactome.org/content/detail/R-HSA-877300
- GBP6_rna: level 1 if sa417 = 1; otherwise 0
   inputs: STAT1 homodimer_phosphorylated (activates)
   https://reactome.org/content/detail/R-HSA-877300
- GBP3_rna: level 1 if sa417 = 1; otherwise 0
   inputs: STAT1 homodimer_phosphorylated (activates)
   https://reactome.org/content/detail/R-HSA-877300
- GBP1_rna: level 1 if sa417 = 1; otherwise 0
   inputs: STAT1 homodimer_phosphorylated (activates)
   https://reactome.org/content/detail/R-HSA-877300
- TRIM5_rna: level 1 if sa417 = 1; otherwise 0
   inputs: STAT1 homodimer_phosphorylated (activates)
   https://reactome.org/content/detail/R-HSA-877300
- TRIM6_rna: level 1 if sa417 = 1; otherwise 0
   inputs: STAT1 homodimer_phosphorylated (activates)
   https://reactome.org/content/detail/R-HSA-877300
- TRIM14_rna: level 1 if sa417 = 1; otherwise 0
   inputs: STAT1 homodimer_phosphorylated (activates)
   https://reactome.org/content/detail/R-HSA-877300
- TRIM22_rna: level 1 if sa417 = 1; otherwise 0
   inputs: STAT1 homodimer_phosphorylated (activates)
   https://reactome.org/content/detail/R-HSA-877300
- TRIM25_rna: level 1 if sa417 = 1; otherwise 0
   inputs: STAT1 homodimer_phosphorylated (activates)
   https://reactome.org/content/detail/R-HSA-877300
- TRIM34_rna: level 1 if sa417 = 1; otherwise 0
   inputs: STAT1 homodimer_phosphorylated (activates)
   https://reactome.org/content/detail/R-HSA-877300
- TRIM5: level 1 if sa550 = 1; otherwise 0
   inputs: TRIM5_rna (activates)
   https://reactome.org/content/detail/R-HSA-877300
- TRIM6: level 1 if sa551 = 1; otherwise 0
   inputs: TRIM6_rna (activates)
   https://reactome.org/content/detail/R-HSA-877300
- TRIM14: level 1 if sa552 = 1; otherwise 0
   inputs: TRIM14_rna (activates)
   https://reactome.org/content/detail/R-HSA-877300
- TRIM21: level 1 if sa417 = 1 or csa52 = 1; otherwise 0
   inputs: STAT1 homodimer_phosphorylated (activates), TLR3/dsRNA/PolyIC_complex (activates)
   PMID 30671484
   https://reactome.org/content/detail/R-HSA-877300
- TRIM22: level 1 if sa554 = 1; otherwise 0
   inputs: TRIM22_rna (activates)
   https://reactome.org/content/detail/R-HSA-877300
- TRIM25: level 1 if sa555 = 1; otherwise 0
   inputs: TRIM25_rna (activates)
   https://reactome.org/content/detail/R-HSA-877300
- TRIM34: level 1 if sa556 = 1; otherwise 0
   inputs: TRIM34_rna (activates)
   https://reactome.org/content/detail/R-HSA-877300
- TIRAP: level 1 if csa74 = 1 or csa84 = 1 or csa82 = 1; otherwise 0
   inputs: LPS/CD14/TL4/LY96_complex (activates), TLR1/TLR2/CD14_complex (activates), TLR2/TLR6/CD36_complex (activates)
   https://reactome.org/content/detail/R-HSA-181438 https://reactome.org/content/detail/R-HSA-168179 https://reactome.org/content/detail/R-HSA-168188 https://reactome.org/content/detail/R-HSA-166016 https://reactome.org/content/detail/R-HSA-168898
- EIF2AK2 homodimer: level 1 if (sa602 = 1 or sa608 = 1 or sa625 = 1 or csa74 = 1) and sa471 = 1 or sa601 = 1; otherwise 0
   inputs: EIF2AK2 (activates), TARBP2_phosphorylated (activates), ADAR1 homodimer (activates), ISG15_Cell_active (activates), LPS/CD14/TL4/LY96_complex (activates), EIF2AK2 homodimer (activates)
   PMID 30671484
   https://reactome.org/content/detail/R-HSA-9833482 https://reactome.org/content/detail/R-HSA-9833482
- PTPN2_phosphorylated: level 1 if sa603 = 1 and sa601 = 1; otherwise 0
   inputs: PTPN2_Cell (activates), EIF2AK2 homodimer (activates)
   https://reactome.org/content/detail/R-HSA-9833482
- ADAR1 homodimer: level 1 if sa450 = 1; otherwise 0
   inputs: ADAR (activates)
- MAP2K6_phosphorylated: level 1 if sa601 = 1 or sa1339 = 1 or sa248 = 1; otherwise 0
   inputs: EIF2AK2 homodimer (activates), MAP3K5_phosphorylated (activates), MAP3K7_phosphorylated (activates)
   https://reactome.org/content/detail/R-HSA-9833482 https://reactome.org/content/detail/R-HSA-975138
- STAT4 homodimer_phosphorylated: level 1 if sa317 = 1; otherwise 0
   inputs: STAT4_phosphorylated (activates)
- ISG15_Cell_active: level 1 if (sa621 = 1 or sa627 = 1) and sa451 = 1 and sa616 = 0; otherwise 0
   inputs: ISG15_Cell (activates), UBE2L6 (activates), HERC5 (activates), UBA7 (inhibits)
   https://reactome.org/content/detail/R-HSA-1169408 https://reactome.org/content/detail/R-HSA-936440 https://reactome.org/content/detail/R-HSA-1169408
- TICAM2: level 1 if csa74 = 1; otherwise 0
   inputs: LPS/CD14/TL4/LY96_complex (activates)
   https://reactome.org/content/detail/R-HSA-166016 https://reactome.org/content/detail/R-HSA-168898
- MAP2K3_phosphorylated: level 1 if sa1339 = 1 or sa248 = 1; otherwise 0
   inputs: MAP3K5_phosphorylated (activates), MAP3K7_phosphorylated (activates)
   https://reactome.org/content/detail/R-HSA-975138 https://reactome.org/content/detail/R-HSA-975871
- Regulated_Necrosis_phenotype: level 1 if sa1686 = 1; otherwise 0
   inputs: RIPK3 (activates)
- FADD_phosphorylated: level 1 if (sa1345 = 1 or csa181 = 1 or csa200 = 1 or sa816 = 1 or sa1685 = 1) and sa1686 = 0; otherwise 0
   inputs: RIPK3 (inhibits), TRADD (activates), FASL/FASR_complex (activates), TRAIL/TRAILR_complex (activates), MAVS (activates), RIPK1_Cell_active (activates)
   PMID 36362017
   https://reactome.org/content/detail/R-HSA-168164 https://reactome.org/content/detail/R-HSA-937061
- Apoptosis_phenotype: level 1 if (sa852 = 1 or sa1384 = 1 or sa1227 = 1) and sa1575 = 0 and sa1571 = 0 and sa1570 = 0 and sa1569 = 0 and sa1625 = 0 and sa1098 = 0 and sa1624 = 0; otherwise 0
   inputs: GADD45B_rna (inhibits), BCL2A1_rna (inhibits), BCL2_rna (inhibits), BCL2L1_rna (inhibits), RRM2_rna (inhibits), CDKN1A_rna (inhibits), SESN1_rna (inhibits), CASP3 (activates), CASP7 (activates), LMNB1 (activates)
- CD40: level 1 if sa1180 = 1; otherwise 0
   inputs: CD40_rna (activates)
- PLCB: level 1 if csa87 = 1 or sa1542 = 1; otherwise 0
   inputs: XCL1-XCL2/XCR1_complex (activates), GNAI (activates)
- AKT: level 1 if sa337 = 1 and sa1487 = 0; otherwise 0
   inputs: PI(3,4,5)P3_simple_molecule (activates), PPP2R1A (inhibits)
   https://reactome.org/content/detail/R-HSA-983705 https://reactome.org/content/detail/R-HSA-2730905
- RIGI: level 1 if (sa847 = 1 or sa580 = 1) and sa451 = 0 and sa621 = 0; otherwise 0
   inputs: dsRNA_simple_molecule (activates), TRIM25 (activates), ISG15_Cell (inhibits), UBE2L6 (inhibits)
   PMID 30193849
   https://reactome.org/content/detail/R-HSA-936440
- IFIH1: level 1 if (sa847 = 1 or sa580 = 1) and sa621 = 0 and sa1081 = 0; otherwise 0
   inputs: dsRNA_simple_molecule (activates), UBE2L6 (inhibits), TRIM25 (activates), NLRC5 (inhibits)
   PMID 30193849
   https://reactome.org/content/detail/R-HSA-936440
- MAVS: level 1 if (sa811 = 1 or sa814 = 1) and sa1079 = 0 and sa1690 = 0; otherwise 0
   inputs: RIGI (activates), IFIH1 (activates), NLRX1 (inhibits), MARCHF8 (inhibits)
   PMID 28965816
   https://reactome.org/content/detail/R-HSA-936440
- IL1R1_rna: level 1 if csa49 = 1 or csa51 = 1; otherwise 0
   inputs: TLR7/ssRNA_complex (activates), CpG_DNA/TLR9_complex (activates)
   PMID 26332048
- CXCL8: level 1 if csa49 = 1 or csa51 = 1 or csa37 = 1 or csa171 = 1; otherwise 0
   inputs: TLR7/ssRNA_complex (activates), CpG_DNA/TLR9_complex (activates), RELA/NFKB1_complex (activates), ICOSLG/ICOS_complex (activates)
   PMID 26332048, PMID 32963045, PMID 30671484
- IL2RA: level 1 if csa49 = 1 or csa51 = 1; otherwise 0
   inputs: TLR7/ssRNA_complex (activates), CpG_DNA/TLR9_complex (activates)
   PMID 26332048